Poly-(R)-3-hydroxybutanoate degradation in Rhizobium meliloti (strain 1021) (Ensifer meliloti) (Sinorhizobium meliloti)

Class: Biopolymer metabolism

Member: Acetoacetyl-coenzyme A synthetase, gene acsA2 (R00719), UniProt Q9Z3R3, EC 6.2.1.16
  acetoacetate + ATP + CoA = acetoacetyl-CoA + AMP + diphosphate [RHEA:16117] PMID:10735852
  Cofactors: Mg(2+)
  Evidence for the pathway: experimental (PMID:10735852)
